microRNA 19b
KEGG ortholog K23559
Symbol: MIR19B

Pathways:
* MicroRNAs in cancer (map05206)

Functional classification:
* KEGG Orthology (KO) > Brite Hierarchies > Protein families: signaling and cellular processes > Exosome
* KEGG Orthology (KO) > Brite Hierarchies > RNA family > Non-coding RNAs
* Exosome > Exosomal RNA > Exosomal RNA of renal carcinoma cells
* Non-coding RNAs > Small non-coding RNA > Micro RNA

Genes in model organisms:
* Homo sapiens (human): MIR19B1, MIR19B2
* Mus musculus (house mouse): Mir19b-2, Mir19b-1
* Rattus norvegicus (rat): Mir19b2, Mir19b1
* Danio rerio (zebrafish): dre-mir-19b

References:
* Roisman A et al. SOXC and MiR17-92 gene expression profiling defines two subgroups with different clinical outcome in mantle cell lymphoma. Genes Chromosomes Cancer 55:531-40 (2016) PMID:26998831
